Voltage-dependent calcium channel gamma-6 subunit (gene CACNG6, UniProt Q9BXT2, HMDBP07566, locus 19q13.4); also called Neuronal voltage-gated calcium channel gamma-6 subunit

Organism: Homo sapiens
Location: Membrane; Multi-pass membrane protein
General function: Involved in calcium ion transport
Specific function: Thought to stabilize the calcium channel in an inactivated (closed) state

Associated metabolites
Calcium

Gene Ontology
Component: cell part; membrane
Process: establishment of localization; transport; ion transport; cation transport; di-, tri-valent inorganic cation transport; divalent metal ion transport; calcium ion transport

References
PMID 15489334, PMID 11738816, PMID 11170751